Pathway figure: Carbon monoxide–releasing molecule-3: Amelioration of renal ischemia reperfusion injury in a rat model
Paper: Carbon monoxide–releasing molecule-3: Amelioration of renal ischemia reperfusion injury in a rat model. Dae Keun Kim, et al. Investig Clin Urol. 2020 Jul;61(4):441-451. PMC7329640, Fig. 8
Candidate Homo sapiens genes, from OCR of the figure and alias matching: RXRB, RXRG, RXRA, MMP1, PDK1, PCK2, SLC27A1

Caption: . Genes in the peroxisome proliferator-activated receptors (PPAR) signaling pathway with altered expression in the carbon monoxide–releasing molecule-3 group compared with the ischemia-reperfusion injury group. VLDL, very low density lipoprotein; FATP, fatty acid transport proteins; FAT/CD36, fatty acid translocase/CD36; FABP, fatty acid binding protein; RXR, retinoid X receptor; ACS, acyl-CoA synthetase; Bien, bifunctional enzyme; MMP1, matrix metalloproteinase-1; PDK-1, pyruvate dehydrogenase kinase 1; PEPCK, phosphoenolpyruvate carboxykinase; GYK, glycerol kinase; Apo-AI, apolipoprotein A–I; CYP4A1, cytochrome P450, family 4, subfamily a.
